Indigo Carmine
Homo sapiens, Comparative Toxicogenomics Database, MeSH D007203

Indigo Carmine binds to protein:
- ALB (PMID 38176484)

Indigo Carmine results in increased activity of protein:
- CYP1A1 (PMID 18493746)

Interactions in context:
- Indigo Carmine binds to and results in increased activity of AHR protein (PMID 11425848, 15001395)
- Indigo Carmine inhibits the reaction [Tetrachlorodibenzodioxin results in increased activity of CYP1A1 protein] (PMID 18493746)

Effects on cell and tissue processes:
- Indigo Carmine results in increased positive regulation of vasoconstriction, in Blood Vessels (PMID 5783815)
- Indigo Carmine results in decreased viral process, in Muscles, Cell Line, Tumor (PMID 31167919)
